An enzyme

[Reaction]
- S-adenosyl-L-methionine + 7-[(3S)-3-amino-3-carboxypropyl]wyosine37 in tRNAPhe = S-adenosyl-L-homocysteine + 7-[(3S)-3-amino-3-(methoxycarbonyl)propyl]wyosine37 in tRNAPhe

[Reactions in KEGG]
- 7-[(3S)-(3-Amino-3-carboxypropyl)]wyosine in tRNA(Phe) + S-Adenosyl-L-methionine <=> 7-[(3S)-3-Amino-3-(methoxycarbonyl)propyl]wyosine in tRNA(Phe) + S-Adenosyl-L-homocysteine (R10586)

[Substrates]
- S-adenosyl-L-methionine; 7-[(3S)-3-amino-3-carboxypropyl]wyosine37 in tRNAPhe

[Products]
- S-adenosyl-L-homocysteine; 7-[(3S)-3-amino-3-(methoxycarbonyl)propyl]wyosine37 in tRNAPhe

The enzyme described above: tRNAPhe [7-(3-amino-3-carboxypropyl)wyosine37-O]-methyltransferase
EC 2.1.1.290
Class: Transferases > Transferring one-carbon groups > Methyltransferases
Systematic name: S-adenosyl-L-methionine:tRNAPhe {7-[(3S)-3-amino-3-carboxypropyl]wyosine37-O}-methyltransferase
Also called: TYW4 (ambiguous); tRNA-yW synthesizing enzyme-4 (ambiguous)

[Comment]
- The enzyme is found only in eukaryotes, where it is involved in the biosynthesis of wybutosine, a hypermodified tricyclic base found at position 37 of certain tRNAs. The modification is important for translational reading-frame maintenance. In some species that produce hydroxywybutosine the enzyme uses 7-(2-hydroxy-3-amino-3-carboxypropyl)wyosine37 in tRNAPhe as substrate. The enzyme also has the activity of EC 2.3.1.231, tRNAPhe 7-[(3S)-4-methoxy-(3-amino-3-carboxypropyl)wyosine37-O]-carbonyltransferase [2].

[Orthologs]
- tRNA wybutosine-synthesizing protein 4 (PPM2, LCMT2, K15451): human LCMT2; budding yeast PPM2; Arabidopsis SBI1

[History]
- EC 2.1.1.290 created 2013

[References]
- Noma A et al. Biosynthesis of wybutosine, a hyper-modified nucleoside in eukaryotic phenylalanine tRNA. EMBO J 25:2142-54 (2006) PMID:16642040
- Suzuki Y et al. Structural basis of tRNA modification with CO2 fixation and methylation by wybutosine synthesizing enzyme TYW4. Nucleic Acids Res 37:2910-25 (2009) PMID:19287006
- Kato M et al. Crystal structure of a novel JmjC-domain-containing protein, TYW5, involved in tRNA modification. Nucleic Acids Res 39:1576-85 (2011) PMID:20972222
